# Sipa1l1 (signal-induced proliferation-associated 1 like 1)

Organism: Rattus norvegicus
Source: PhosphoSitePlus regulatory sites

Modified sites with a known effect (2):
- S1344 phosphorylation: LQGTSADsGIDTASY | function: protein degradation; molecular association, regulation; ubiquitination | protein binding: BTRC (induced) | PMID 18723513
- T1348 phosphorylation: SADSGIDtASYGLSH | function: protein degradation; molecular association, regulation; ubiquitination | protein binding: BTRC (induced) | PMID 18723513

Protein type: GAP; GAP, Ras
UniProt: O35412
